parkeol biosynthesis

Organisms with evidence: Oryza sativa Japonica Group
Source: MetaCyc

Identifier: PWY-8027
Pathway class: Sterol Biosynthesis
Linked pathways: (3S)-2,3-epoxy-2,3-dihydrosqualene -> epoxysqualene biosynthesis
Expected taxonomic range: Holothuroidea; Viridiplantae; Planctomycetes
Expected taxonomic range: Viridiplantae; Planctomycetota

Reaction steps:
1. (3S)-2,3-epoxy-2,3-dihydrosqualene => parkeol (EC 5.4.99.47; RXN-12842)
   enzyme: parkeol synthase [Oryza sativa], encoded by Os11g08569 (Os11g0189600)

Genes (1): Os11g08569
